Reaction: L-proline + H(+) + N-Terminal amino acid = Protein-With-N-Terminal-Pro + H2O
Mass and charge balanced.
Compounds:
- L-proline (MNXM114; chebi:60039), C5H9NO2, charge 0, SMILES O=C([O-])[C@@H]1CCC[NH2+]1
- H(+) (MNXM1; mnx:PROTON), H, charge 1, SMILES [H+]
- N-Terminal amino acid (MNXM729030; keggC:C01076), C2H3NO*2, charge 0, SMILES [*]C(=O)[C@H]([*])N
- Protein-With-N-Terminal-Pro (MNXM744351; seedM:cpd37087), C7H11N2O2*2, charge 1, SMILES [*]C(=O)[C@@H]([*])NC(=O)[C@@H]1CCC[NH2+]1
- H2O (WATER; mnx:WATER), H2O, charge 0, SMILES [H]O[H]

The same reaction in each source database:
- ModelSEED: H2O + Protein-With-N-Terminal-Pro = L-Proline + N-Terminal amino acid

Names: prolyl aminopeptidase
EC numbers: 3.4.11.5 (prolyl aminopeptidase)
Source identifiers: ModelSEED rxn42878
MetaNetX MNXR184835
